SBML model, repository BiGCAT-UM/imd-pathway-curation: WP4157
Converted automatically from a diagram. The converter did not recognize some arrows, so a reaction below may stand for an inhibition or another kind of link.

Publication: PMID 16483879

Gamma-Hydroxybutyric acid (GHB) is a naturally occurring neurotransmitter and a psychoactive drug. This compound is a precursor to GABA, glutamate, and glycine in certain brain areas, acts on the GHB receptor and is a weak agonist at the GABAB receptor. GHB has been used in a medical setting as a general anesthetic and as a treatment for cataplexy, narcolepsy, and alcoholism. It is also used illegally as an intoxicant, to try to increase athletic performance, and as a date rape drug. GHB is also produced as a result of fermentation, and is found in small quantities in some beers and wines, beef and small citrus fruits. Succinic semialdehyde dehydrogenase deficiency is a disease that causes GHB to accumulate in the blood.
Part of this pathway was inspired by Edition 5, Chapter 24 (Fig.24.2) of the book of Blau (ISBN 9783030677268) (Ed.4 Chapter 5, Fig. 5.3).
[CONVERSION:e1af7] Interaction is not connected [ARROW:a924d] Invalid interaction type "ARROW" as an output from reaction. [ARROW:f0f27] Invalid interaction type "ARROW" as an output from reaction. [CATALYSIS:a7fa0] Interaction edge is invalid (one end is not connected). [ARROW:a3eec] Invalid interaction type "ARROW" as an output from reaction. [BiopaxReference:a77] Publication type is not supported. [BiopaxReference:a77] Publication type is not supported. [BiopaxReference:a77] Publication type is not supported. [BiopaxReference:a77] Publication type is not supported. [BiopaxReference:a77] Publication type is not supported. [BiopaxReference:a77] Publication type is not supported. [BiopaxReference:a77] Publication type is not supported. [BiopaxReference:a77] Publication type is not supported. [BiopaxReference:a77] Publication type is not supported. [BiopaxReference:a77] Publication type is not supported. [BiopaxReference:a77] Publication type is not supported. [BiopaxReference:a77] Publication type is not supported. [BiopaxReference:a77] Publication type is not supported. [BiopaxReference:a77] Publication type is not supported. [BiopaxReference:a77] Publication type is not supported. [BiopaxReference:a77] Publication type is not supported. [Label:c49ff] Label cannot be part of reaction. Tranforming to Unknown [Label:ca66b] Label cannot be part of reaction. Tranforming to Unknown [Label:abc76] Label cannot be part of reaction. Tranforming to Unknown [Label:b24f0] Label cannot be part of reaction. Tranforming to Unknown [Label:d9556] Label cannot be part of reaction. Tranforming to Unknown [BiopaxReference:a77] Publication type is not supported. [-:-] Miriam data (PUBMED: 16483879) for aae62 already exists. Ignoring... [-:-] Miriam data (PUBMED: 16483879) for aae62 already exists. Ignoring... [BiopaxReference:a77] Publication type is not supported. [BiopaxReference:a77] Publication type is not supported. [BiopaxReference:a77] Publication type is not supported. [BiopaxReference:a77] Publication type is not supported. [-:-] Miriam data (PUBMED: 34244591) for f5e74 already exists. Ignoring... [BiopaxReference:a77] Publication type is not supported. [BiopaxReference:a77] Publication type is not supported. [BiopaxReference:a77] Publication type is not supported. [BiopaxReference:a77] Publication type is not supported. [BiopaxReference:a77] Publication type is not supported. [BiopaxReference:a77] Publication type is not supported. [BiopaxReference:a77] Publication type is not supported. [BiopaxReference:a77] Publication type is not supported. [UnknownPositiveInfluenceReaction:e3093] Reacion was marked as reversible but it cannot be reversible [UnknownPositiveInfluenceReaction:e3093] Reaction should contain only one reactant and one product. [BiopaxReference:a77] Publication type is not supported.

Compartments: 
  Astrocyte (size 1); Metabolite (size 1); default (size 1)

Species
- beta-alanine: symbol species_0; in default; initial 0; CHEBI:16958
- gamma-aminobutanoic acid (GABA): symbol species_1; in default; initial 0; CHEBI:59888. aka gamma-aminobutyric acid
- 4,5-dihydroxyhexanoic acid: symbol species_2; in default; initial 0; HMDB HMDB0240745. AKA DHHA, open-structure, appears to ba a biomarker for SSADH deficiency [PMID:3126356]
- PAT: symbol species_3; in 
  Astrocyte; initial 0
- GABAT [default]: symbol species_4; initial 0; UniProt P80404 ABAT. GABA transaminase
- glutamine: symbol species_5; in default; initial 0; CHEBI:28300
- 1,4-butanediol : symbol species_6; in default; initial 0; CHEBI:41189
- SSADH [default]: symbol species_7; initial 0; UniProt P51649 ALDH5A1. Succinate-semialdehyde dehydrogenase
- D-2-hydroxyglutarate: symbol species_8; in default; initial 0; CHEBI:15801. D-2-hydroxyglutaric acid
- 4-butyrolactone: symbol species_9; in default; initial 0; CHEBI:42639
- gamma-hydroxybutyric acid (GHB): symbol species_10; in default; initial 0; CHEBI:16724. aka 4-hydroxybutanoic acid, Gamma-Hydroxybutyrate
- N-Acetyl gamma-
aminobutyrate: symbol species_11; in 
  Astrocyte; initial 0; PubChem 18189. AKA 4-Acetamidobutyric acid
- GAD1: symbol species_12; in default; initial 0; UniProt Q99259 GAD1. AKA GAD67
- GLS 
(kidney): symbol species_13; in default; initial 0; UniProt O94925 GLS
- fa76b: symbol species_14; in default; initial 0
- glycolic acid: symbol species_15; in default; initial 0; CHEBI:17497
- D-2-hydroxyglutaric acid: symbol species_16; in default; initial 0; CHEBI:15801. aka D-2-hydroxyglutarate
- Serum paraoxonase/lactonase 3 (c) : symbol species_17; in default; initial 0; EC 3.1.1.2
- TCA cycle: symbol species_18; in default; initial 0. aka Krebs Cycle
- 2-ketoglutarate: symbol species_19; in default; initial 0; CHEBI:16810
- MAOB: symbol species_20; in 
  Astrocyte; initial 0; GeneID 4129
- cofactor
Protein1: symbol species_21; in Metabolite; initial 0
- N-Acetyl gamma-
aminobutyraldehyde: symbol species_22; in 
  Astrocyte; initial 0; PubChem 440850. AKA 4-Acetamidobutanal
- abe52: symbol species_23; in default; initial 0
- Protein/Fat
Metabolism: symbol species_24; in default; initial 0
- 4-hydroxybutyraldehyde: symbol species_25; in default; initial 0; PubChem 93093. aka 4-hydroxybutanal
- Glutaminase: symbol species_26; in default; initial 0; EC 3.5.1.2. Glutaminase has tissue-specific isoenzymes and 4 isoforms: the GLS gene encodes 2 types (active in kidney, and the GLS2 gene encodes 2 forms (active in liver)
- succinic acid: symbol species_27; in default; initial 0; CHEBI:30031. aka succinate
- 4,5-dihydroxyhexanoic acid lactone: symbol species_28; in default; initial 0; HMDB HMDB0002173. AKA Solerol, ring-structure, appears to ba a biomarker for SSADH deficiency [PMID:3126356]
- PLP [default]: symbol species_29; initial 0; CHEBI:18405. AKA Pyridoxal phosphate, pyridoxal 5'-phosphate, P5P
- homocarnosine: symbol species_30; in default; initial 0; CHEBI:85981
- fatty acid beta-oxidation spiral: symbol species_31; in default; initial 0
- ALDH [default]: symbol species_32; initial 0; EC 1.2.1.3. aldehyde dehydrogenase
- GAD2: symbol species_33; in default; initial 0; UniProt Q05329 GAD2. AKA GAD65
- GABAT [default]: symbol species_34; initial 0; OMIM:613163
- ALDH [
  Astrocyte]: symbol species_35; initial 0; EC 1.2.1.3. aldehyde dehydrogenase
- 3,4-dihydroxybutyric acid: symbol species_36; in default; initial 0; CHEBI:86371
- unknown: symbol species_37; in default; initial 0
- Serum paraoxonase/lactonase 3 (a): symbol species_38; in default; initial 0; EC 3.1.8.1
- 3-hydroxypropionic: symbol species_39; in default; initial 0; CHEBI:33404. aka 3-hydroxypropionic acid
- SSADH [default]: symbol species_40; initial 0; OMIM:271980
- 3-oxo-4-hydroxybutyric acid: symbol species_41; in default; initial 0; PubChem 19793911. aka 4-hydroxy-3-oxobutanoic acid
- f0f68: symbol species_42; in default; initial 0
- GHB 
dehydro-
genase: symbol species_43; in default; initial 0; EC 1.1.1.61. aka NAD-dependent 4-hydroxybutyrate dehydrogenase
- 4-hydroxybutyric acid: symbol species_44; in default; initial 0; CHEBI:30830
- glutamic acid: symbol species_45; in default; initial 0; CHEBI:16015. AKA glutamate
- D-2-hydroxyglutarate 
transhydrogenase: symbol species_46; in default; initial 0; UniProt Q8IWW8 ADHFE1. aka hydroxyacid-oxoacid transhydrogenase (HOT)
- PLP [default]: symbol species_47; initial 0; CHEBI:18405. AKA Pyridoxal phosphate, pyridoxal 5'-phosphate, P5P
- 3-oxo-4-hydroxybutanoic: symbol species_48; in default; initial 0; PubChem 19793911. aka 3-oxo-4-hydroxybutyric acid aka 4-hydroxy-3-oxobutanoic acid
- SSA 
reductase: symbol species_49; in default; initial 0; UniProt O43488 AKR7A2
- uracil: symbol species_50; in default; initial 0; CHEBI:17568
- ADH [default]: symbol species_51; initial 0. alcohol dehydrogenase
- GLS2 
(liver): symbol species_52; in default; initial 0; UniProt Q9UI32 GLS2
- 2-oxo-4-hydroxybutanoic: symbol species_53; in default; initial 0; CHEBI:173437. aka 2-oxo-4-hydroxybutyric acid aka 4-hydroxy-2-oxobutanoic acid
- malonic semialdehyde: symbol species_54; in default; initial 0; CHEBI:17960
- Homocarnosinase/
carnosinase: symbol species_55; in default; initial 0; EC 3.4.13.3
- alpha-ketoglutarate: symbol species_56; in default; initial 0; CHEBI:16810. aka 2-ketoglutarate aka 2-oxoglutarate
- Serum paraoxonase/lactonase 3 (b): symbol species_57; in default; initial 0; EC 3.1.1.81
- Putrescine: symbol species_58; in 
  Astrocyte; initial 0; CHEBI:17148
- lactamase: symbol species_59; in default; initial 0; UniProt P16444 DPEP1
- succinic semialdehyde : symbol species_60; in default; initial 0; CHEBI:57706
- Serum paraoxonase/lactonase 3: symbol species_61; in default; initial 0; UniProt Q15166 PON3
- N-Acetylputrescine: symbol species_62; in 
  Astrocyte; initial 0; CHEBI:17768
- ADH [default]: symbol species_63; initial 0; EC 1.1.1.1. alcohol dehydrogenase
- e1f2e: symbol species_64; in default; initial 0
- GAD: symbol species_65; in default; initial 0; EC 4.1.1.15. AKA Glutamic acid decarboxylase, exists in two isoforms with molecular weights of 67 and 65 kDa (GAD67 and GAD65), encoded by two different genes (GAD1 and GAD2)

Reactions
1. d3790 (catalysis): Protein/Fat
Metabolism => glutamine
2. d744c (biochemical reaction): glutamic acid => gamma-aminobutanoic acid (GABA)
   catalysts: GAD, e1f2e, f0f68
3. f6ecb (biochemical reaction): succinic acid => 4,5-dihydroxyhexanoic acid
4. c70b9 (biochemical reaction): Putrescine => N-Acetylputrescine
   catalyst: PAT
5. b391a (biochemical reaction): 4-hydroxybutyric acid => 3-oxo-4-hydroxybutanoic
6. abbd7 (biochemical reaction): 2-oxo-4-hydroxybutanoic => 3-hydroxypropionic
7. dfe0f (biochemical reaction): gamma-hydroxybutyric acid (GHB) => succinic semialdehyde 
   catalyst: fa76b
   rhea 23949
8. fd537 (biochemical reaction): 4-hydroxybutyric acid => 2-oxo-4-hydroxybutanoic
9. cc0fc (biochemical reaction): beta-alanine => malonic semialdehyde + GABAT [default] (species_34)
   catalyst: GABAT [default] (species_4)
10. ffb9c (biochemical reaction): 4-butyrolactone => gamma-hydroxybutyric acid (GHB)
   catalysts: lactamase, abe52
   rhea 20402
   parent compounds, not a specific reaction
11. e3093: homocarnosine => gamma-aminobutanoic acid (GABA)
   catalyst: Homocarnosinase/
carnosinase
12. fecf3 (catalysis): fatty acid beta-oxidation spiral => glycolic acid
13. b5ca4 (biochemical reaction): succinic acid => 4,5-dihydroxyhexanoic acid lactone
14. fe514 (biochemical reaction): N-Acetylputrescine => N-Acetyl gamma-
aminobutyraldehyde
   catalyst: MAOB
   PMID 34244591
15. ee2cb (catalysis): fatty acid beta-oxidation spiral => 3-oxo-4-hydroxybutyric acid
16. c115c (biochemical reaction): succinic semialdehyde  => succinic acid + SSADH [default] (species_40)
   catalyst: SSADH [default] (species_7)
17. c04e0 (biochemical reaction): glutamine => glutamic acid
   catalysts: Glutaminase, GLS 
(kidney), GLS2 
(liver)
18. f6026 (biochemical reaction): 4-hydroxybutyraldehyde => gamma-hydroxybutyric acid (GHB)
   catalyst: ALDH [default]
19. ba069 (catalysis): gamma-hydroxybutyric acid (GHB) => fatty acid beta-oxidation spiral
20. d9d7f (biochemical reaction): N-Acetyl gamma-
aminobutyrate => gamma-aminobutanoic acid (GABA)
   catalyst: unknown
   PMID 34244591
21. aae62 (biochemical reaction): gamma-hydroxybutyric acid (GHB) + alpha-ketoglutarate => succinic semialdehyde  + D-2-hydroxyglutaric acid
   catalyst: D-2-hydroxyglutarate 
transhydrogenase
   rhea 24735, PMID 16435184, PMID 16483879
22. bf2b7 (biochemical reaction): 1,4-butanediol  => 4-hydroxybutyraldehyde
   catalyst: ADH [default] (species_63)
23. a3d0e (biochemical reaction): gamma-aminobutanoic acid (GABA) => succinic semialdehyde  + GABAT [default] (species_34)
   catalyst: GABAT [default] (species_4)
   rhea 23353
24. b60f2 (catalysis): fatty acid beta-oxidation spiral => 3,4-dihydroxybutyric acid
25. edad2 (catalysis): uracil => beta-alanine
26. b9493 (biochemical reaction): succinic acid => TCA cycle
27. d249c (biochemical reaction): succinic semialdehyde  + D-2-hydroxyglutarate => 4-hydroxybutyric acid + 2-ketoglutarate
28. f5e74 (biochemical reaction): N-Acetyl gamma-
aminobutyraldehyde => N-Acetyl gamma-
aminobutyrate
   catalyst: ALDH [
  Astrocyte]
   PMID 34244591